Association of Interacting Genes in the Toll-Like Receptor Signaling Pathway and the Antibody Response to Pertussis Vaccination
Association of Interacting Genes in the Toll-Like Receptor Signaling Pathway and the Antibody Response to Pertussis Vaccination. Tjeerd G. Kimman, et al. PLoS One. 2008;3(11):e3665. PMC2573957, F1

TLRs recognize molecular patterns associated with a broad range of pathogens including bacteria, fungi, protozoa and viruses. Vaccine components in WCV vaccine that may be recognized by TLR4 include LPS and PT. Following TLR4 activation, both the MyD88 and TICAM1 routes, leading to the expression of proinflammatory cytokines and type I IFNs respectively, may be activated. These promote the development of helper T cell responses providing T-cell help to B cells. TLR signaling in B cells may further promote the generation of antibody responses and the maintenance of serologic memory. TNFRSF4 is expressed on activated T cells. Adapted from BioCarta (http://www.biocarta.com/pathfiles/h_tollPathway.asp), KEGG (Kyoto Encyclopedia of Genes and Genomes) , and Metacore™ (http://www.genego.com/metacore.php).

Possible Homo sapiens genes, matched automatically to the figure's text: LBP, TLR4, CD14, TNFRSF4, TNFSF4, TIRAP, TOLLIP, MYD88, IRAK4, IRAK3, IRF3, IRAK2, TRAF6
